SMAD3 (SMAD family member 3)
Homo sapiens, HTRIdb

Content: experimentally verified transcription factor binding to human genes, grouped by technique and paper

Electrophoretic Mobility Shift Assay, PMID 11278818 (1):
BGLAP

Electrophoretic Mobility Shift Assay, PMID 12761881 (1):
SMAD7

Electrophoretic Mobility Shift Assay, PMID 17761371 (1):
SERPINE1

Electrophoretic Mobility Shift Assay, PMID 21393444 (1):
- POR (cytochrome p450 oxidoreductase)
